NDUFB6 (NADH:ubiquinone oxidoreductase subunit B6)
Homo sapiens, PhosphoSitePlus regulatory sites

Protein type: EC 1.6.5.3; EC 1.6.99.3; Energy Metabolism - oxidative phosphorylation; Membrane protein, integral; Mitochondrial; Oxidoreductase
UniProt: O95139

Modified sites with a known effect (3):
- T5 phosphorylation: ___MTGYtPDEKLRL | domain NDUF_B6 | function: activity, induced | process: cell cycle regulation | note: increases mitochondrial respiration for G/2M transition | PMID 24746669
- S29 phosphorylation: WLKDQELsPREPVLP | domain NDUF_B6 | function: activity, induced | process: cell cycle regulation | note: increases mitochondrial respiration for G/2M transition | PMID 24746669
- S55 phosphorylation: NKFLENKsPWRKMVH | domain NDUF_B6 | function: activity, induced | process: cell cycle regulation | note: increases mitochondrial respiration for G/2M transition | PMID 24746669
